Pathway figure: Model for the regulation of HSC self-renewal by the Smad signaling pathway
Paper: Smad4 is critical for self-renewal of hematopoietic stem cells. Göran Karlsson, et al. J Exp Med. 2007 Mar 19;204(3):467-474. PMC2137898, F4
Automatic matches of the figure's words to Homo sapiens gene names (unchecked): SMAD4, SMAD7, TGFB2, TGFB3, TGFB1

Caption: Model for the regulation of HSC self-renewal by the Smad signaling pathway. The canonical Smad pathway inhibits HSC expansion. This inhibition can be relieved upon enforced expression of the inhibitory Smad7. Recently, TIF1γ has been shown to compete with Smad4 for binding of R-Smads, leading to differentiation of primitive cells into erythrocytes. In addition to its inhibitory role in HSCs as a critical partner in the canonical Smad pathway, Smad4 has a positive effect on self-renewal, possibly as a transducer of unknown regulators outside this pathway.
